EC 3.4.24.B17: FtsH endopeptidase (BRENDA) (part 1 of 3)
Reaction: proteolytic degradation of proteins
Class: Hydrolases > Acting on peptide bonds (peptidases) > Metalloendopeptidases
Synonyms: cell division protein ftsH, FtsH, FtsH protease, FTSH_ECOLI, HflB, HlB, M41.001, MtFtsH, T.ftsH

Krzywda, S.; Brzozowski, A.M.; Karata, K.; Ogura, T.; Wilkinson, A.J. Crystallization of the AAA domain of the ATP-dependent protease FtsH of Escherichia coli (2002), Acta Crystallogr. Sect. D, 58, 1066-1067.
Organisms: Escherichia coli
Natural substrates and products: protein + H2O -> peptides
Cofactors: ATP (dependent on)
Crystal structure: hanging-drop vapour-diffusion method, AAA domain solution: 10 mg/ml protein, 20 mM Tris-HCl, pH 8.5, 50 mM NaCl, 1 mM DTT, precipitant is 1.5 M ammonium sulfate, 2 to 3 days, X-ray structure determination and analysis at about 1.5 A
Cloning: expression of AAA domain residues 126-398 as tagged protein in strain AR5088
Purification: recombinant tagged AAA-domain, residues 126-398
Names used: FtsH; M41.001 (Merops-ID)

Langer, T.; Kaser, M.; Klanner, C.; Leonhard, K. AAA proteases of mitochondria: quality control of membrane proteins and regulatory functions during mitochondrial biogenesis (2001), Biochem. Soc. Trans., 29, 431-436.
Organisms: Escherichia coli
Protein: enzyme belongs to the AAA protease family
Reaction and mechanism: proteolytic degradation of proteins (degenerate cleavage specificity, degradation of hydrophobic membrane-spanning segments of misfolded mitochodrial membrane proteins)
Natural substrates and products: dislocation of membrane proteins mediated by the enzyme, periplasmic segments can also be degraded by the enzyme; protein + H2O -> peptides (enzyme affects several processes including cell division, the synthesis of phospholipids and lipopolysaccharides, the anchoring of integral membrane proteins, mRNA stability, and colchicin tolerance, degradation of membrane proteins, essentially required as a membrane-integrated quality control); protein F0 subunit a + H2O -> ? (degradation of membrane protein, essentially required as a membrane-integrated quality control); protein lambdaCII + H2O -> ? (degradation has regulatory function); protein lambdaCIII + H2O -> ? (degradation has regulatory function); protein lambdaXis + H2O -> ? (degradation has regulatory function); protein LpxC + H2O -> ? (essential for cell viability, enzyme controls the steady-state level of the LpxC protein, which has a key regulatory role in the biosynthesis of lipopolysaccharides); protein SecY + H2O -> ? (degradation of membrane protein, essentially required as a membrane-integrated quality control); protein sigma32 + H2O -> ? (degradation has regulatory function); protein YccA + H2O -> ? (degradation of membrane protein, essentially required as a membrane-integrated quality control)
Substrates and products: the enzyme acts in cooperation with the homologous proteins HflK and HflC, the 3 proteins assemble at the periplasmic site of the plasma membrane, resulting in prohibitin-like modulation of the enzymes substrate specificity and activity; protein + H2O -> peptides (ATP hydrolysis cause conformational changes, regulate the accessibility of the proteolytic sites and trigger unfolding of substrate polypeptides, C-terminally located second region of homology, i.e. SRH region, is conserved throughout the AAA proteases and plays an intermolecular catalytic role); protein F0 subunit a + H2O -> ?; protein lambdaCII + H2O -> ?; protein lambdaCIII + H2O -> ?; protein lambdaXis + H2O -> ?; protein LpxC + H2O -> ?; protein SecY + H2O -> ?; protein sigma32 + H2O -> ?; protein YccA + H2O -> ?
Cofactors: ATP (ATP binding is not necessary for enzyme assembly, enzyme contains conserved Walker-type ATPase domain of approximately 230 amino acids, dependent on, hydrolysis induces conformational changes)
Metals and ions: Co2+ (functional association); Fe2+ (functional association); Mn2+ (functional association); conserved metal-binding motif HEXGH at the proteolytic centre; Ni2+ (functional association); Zn2+ (dependent on)
Localisation: plasma membrane (integral membrane protein)
Post-translational modification: proteolytic modification (autocatalytically processed at the C-terminus, processing occurs preferentially after positively charged and hydrophobic amino acids)
Variants: mutations cause an abnormal orientation of some model proteins in the plasma membrane, the effect can be supressed by overexpression of molecular-chaperone proteins, deletion of FtsH is lethal
Subunits: enzyme shows a ring-shaped structure, ATP binding is not necessary for enzyme assembly
Names used: FtsH; M41.001 (Merops-ID)

Akiyama, Y. Self-processing of FtsH and its implication for the cleavage specificity of this protease (1999), Biochemistry, 38, 11693-11699.
Organisms: Escherichia coli
Reaction and mechanism: proteolytic degradation of proteins (preference for positively charged and hydrophobic amino acid residues, large cytoplasmic domain contains ATPase and protease activities)
Natural substrates and products: protein + H2O -> peptides
Substrates and products: protein + H2O -> peptides (preference for positively charged and hydrophobic amino acid residues, degradation of uncomplexed integral membrane proteins and short-life cytoplasmic proteins)
Cofactors: ATP (dependent on, large cytoplasmic domain contains ATPase and protease activities); no activity with adenosine5'-(beta,gamma-imino)triphosphate
Localisation: membrane (integral, with the active site in the cytoplasm)
Post-translational modification: proteolytic modification (ATP-dependent C-terminally self-processing by cleavage of Met640-Ser641 bond removing a heptapeptide from the C-terminus, preference for positively charged and hydrophobic amino acid residues, both processed and unprocessed enzyme forms are active, levels depending on the growth phase)
Variants: mutational amino acid exchange of the self-processing site M640-S641 reveal the preference for positively charged and hydrophobic amino acid residues at this site for proteolytic cleavage
Subunits: enzyme is composed of an N-terminal membrane-spanning region and a large cytoplasmic domain which contains ATPase and protease activities
Cloning: expression of wild-type tagged with His6- and Myc-tag in Escherichia coli
Names used: FtsH; M41.001 (Merops-ID)

Akiyama, Y.; Ito, K. Roles of homooligomerization and membrane association in ATPase and proteolytic activities of FtsH in vitro (2001), Biochemistry, 40, 7687-7693.
Organisms: Escherichia coli
Reaction and mechanism: proteolytic degradation of proteins (degradation of soluble and integral membrane proteins)
Natural substrates and products: protein + H2O -> peptides
Substrates and products: casein + H2O -> ? (resorufin-labeled substrate); PhoA protein + H2O -> ?; protein + H2O -> peptides (substrate binding by the cytoplasmic domain); SecY protein + H2O -> ?
Cofactors: ATP (dependent on, induces conformational changes by binding irrespective of ATP hydrolysis)
Metals and ions: metalloprotease
Activators (+): dimethylsulfoxid (induces conformational changes, stimulates with SecY s substrate, at concentration up to 20% v/v, slightly inhibitory with casein as a substrate)
Inhibitors (-): ATP (inhibitory at high concentration in presence of dimethylsulfoxide); Dimethylsulfoxide (induces conformational changes, stimulates with SecY as substrate, at concentration up to 20% v/v, slightly inhibitory with casein as a substrate)
Localisation: cytoplasmic membrane (the N-terminus mediates membrane association as well as homooligomeric interaction)
Variants: construction of mutants by deletion of N-terminal membrane region, replacement by a leucine-zipper, or replacement by a lactose permease transmembrane segment, the matated proteins show very low remaining activity, but are stimulated by dimethylsulfoxide, the deletion mutant does not show ATPase and proteolytic activity
Subunits: the N-terminus mediates membrane association as well as homooligomeric interaction
pH optimum: 8.1 (ATPase activity assay at)
Temperature optimum: 37 °C (ATPase activity assay at)
Cloning: expression of His-Myc-tagged wild-type and mutant enzymes from strain TY024
Purification: recombinant His-Myc-tagged wild-type and mutant enzymes
Names used: M41.001 (Merops-ID)

Bruckner, R.C.; Gunyuzlu, P.L.; Stein, R.L. Coupled kinetics of ATP and peptide hydrolysis by Escherichia coli FtsH protease (2003), Biochemistry, 42, 10843-10852.
Organisms: Escherichia coli
Reaction and mechanism: proteolytic degradation of proteins (mechanism)
Natural substrates and products: protein + H2O -> peptides (involved in the degradation of regulatory proteins and uncomplexed subunits of membrane protein complexes)
Substrates and products: CTP + H2O -> ?; FGH-(NO2)FFAF-methyl ester + H2O -> FGH-(NO2)F + Phe-Ala-Phe-methyl ester (exclusively cleaved at the (NO2)Phe-Phe bond); GTP + H2O -> ?; large complexes exhibit either ATPase and protease activity, while smaller ones do not; protein + H2O -> peptides; protein SecY + H2O -> ? (uncomplexed subunit of the protein translocase); protein sigma32 + H2O -> peptides (regulatory protein; product: approximately 10 peptides with MW below 3 kDa)
Cofactors: 2',3'-dideoxy-ATP; 2',3'-dideoxy-CTP; 2'-deoxy-ATP; 3'-deoxy-ATP; 7-daza-2'-deoxy-ATP (low activity); ATP; ATPalphaS (low activity); CTP; dCTP; no activity with ATPgammaS, absolutely dependent on nucleoside 5'-triphosphates like ATP or CTP, not GTP or UTP, or derivatives
Metals and ions: Zn2+ (dependent on)
Inhibitors (-): EDTA; no inhibition by phenylmethylsulfonylfluoride; o-phenanthroline
KM: kinetics; 0.021 mM for ATP (with FGH-NO2FFAF-methoxy, pH 8.0, 37°C); 0.023 mM for protein sigma32 (pH 8.0, 42°C); 0.023 mM for ATP (with protein sigma32, pH 8.0, 37°C); 0.104 mM for CTP (pH 8.0, 37°C); 7.3 mM for GTP (pH 8.0, 37°C)
kcat: 0.003 s-1 for protein sigma32 (pH 8.0, 42°C); 0.023 s-1 for ATP (with FGH-NO2FFAF-methoxy, pH 8.0, 37°C); 0.3 s-1 for ATP (with protein sigma32, pH 8.0, 37°C); 0.32 s-1 for CTP (pH 8.0, 37°C); 0.53 s-1 for GTP (pH 8.0, 37°C); 6.08 s-1 for GTP (pH 8.0, 37°C)
Specific activity: 0.0036 µmol/min/mg (purified recombinant refolded enzyme, substrate protein sigma32)
Localisation: cytoplasmic membrane (integral, schematic model of structure and arrangement in the membane)
Subunits: multimer (x * 70000, SDS-PAGE)
Molecular weight: the large complexes exhibit either ATPase and protease activity, while smaller ones do not; 70000 Da (x * 70000, SDS-PAGE)
pH optimum: 8 (assay at)
Temperature optimum: 42 °C (assay at)
Cloning: ftsH gene, expression as His-tagged enzyme in strain BL21(DE3)
Purification: recombinant enzyme, solubilization by N-lauylsarcosine, refolding in presence of ATP, Mg2+ and Zn2+, and purification to near homogeneity
Renaturation: recombinant enzyme, solubilization by N-lauylsarcosine, refolding in presence of ATP, Mg2+ and Zn2+, and purification to near homogeneity, the refolded enzyme has properties similar to the overexpressed solubilized one
Names used: FtsH; FtsH protease; M41.001 (Merops-ID)

Prajapati, R.S.; Ogura, T.; Cutting, S.M. Structural and functional studies on an FtsH inhibitor from Bacillus subtilis (2000), Biochim. Biophys. Acta, 1475, 353-359.
Organisms: Bacillus subtilis
Natural substrates and products: protein + H2O -> peptides
Metals and ions: metalloprotease
Inhibitors (-): protein SpoVM (overview about sequence homologues from other species and structural requirements, 3 kDa, from Bacillus subtilis, acts as an antagonist during spore differentiation, inhibition mechanism includes binding to the N-terminus of the protease)
Names used: M41.001 (Merops-ID)

Akiyama, Y.; Kihara, A.; Ito, K. Subunit a of proton ATPase F0 sector is a substrate of the FtsH protease in Escherichia coli (1996), FEBS Lett., 399, 26-28.
Organisms: Escherichia coli
Natural substrates and products: protein + H2O -> peptides; protein SecY + H2O -> ? (SecY protein is a subunit of protein translocase)
Substrates and products: protein F0 subunit a + H2O -> ? (subunit a of the F0 part of the H+-ATPase, unstable in the absence of other F0 subunits leading to degradation by the enzyme); protein SecY + H2O -> ?
Cofactors: ATP (dependent on)
Localisation: cytoplasmic membrane (enzyme contains 2 transmembrane segments at the N-terminus and a large cytoplasmic domain)
Temperature optimum: 37 °C (assay at)
Cloning: expression of wild-type enzyme in Escherichia coli strain AD465 as His-tagged and Myc-tagged protein
Names used: M41.001 (Merops-ID)

Makino, S.; Makino, T.; Abe, K.; Hashimoto, J.; Tatsuta, T.; Kitagawa, M.; Mori, H.; Ogura, T.; Fujii, T.; Fushinobu, S.; Wakagi, T.; Matsuzawa, H.; Makinoa, T. Second transmembrane segment of FtsH plays a role in its proteolytic activity and homo-oligomerization (1999), FEBS Lett., 460, 554-558.
Organisms: Escherichia coli
Protein: K12, strain JM109
Reaction and mechanism: proteolytic degradation of proteins (the second transmembrane segment participates in not only its membrane-anchoring, but also its protease activity and homolgomerization, it is located next to the C-terminal cytoplasmic region of the enzyme)
Natural substrates and products: protein + H2O -> peptides
Substrates and products: protein sigma32 + H2O -> ? (wild-type enzyme and fusion mutants MF1-4, not MF5, substrate protein is a heat-shock transcription factor, sigma32-C-his)
Cofactors: ATP (dependent on, ATPase activity in the C-terminus)
Metals and ions: Zn2+ (zinc-dependent protease, binding and active site at the C-terminus)
Specific activity: 0.014 µmol/min/mg (purified recombinant fusion protein MF5, ATPase activity); 0.055 µmol/min/mg (purified recombinant fusion protein MF4, ATPase activity); 0.056 µmol/min/mg (purified recombinant fusion protein MF3, ATPase activity); 0.07 µmol/min/mg (purified recombinant fusion protein MF2, ATPase activity); 0.122 µmol/min/mg (purified recombinant fusion protein MF1, ATPase activity)
Localisation: membrane (integral, with the active site in the cytoplasm)
Variants: soluble form of the enzyme having only the cytoplasmic C-terminal region is inactive, construction of maltose-binding protein fusion proteins with fusion at 5 different N-termini of the enzyme, i.e. MF1-5, shorter constructs lacking the second transmembrane segment are proteolytically inactive and do not form oligomers, while the longer constructs are similar to the wild-type
Subunits: enzyme consists of a membrane-anchoring region of amino acids 1-123 in the N-terminus, and a cytoplasmic region of amino acids 124-647 in the C-terminus, enzyme forms homooligomers
pH optimum: 8 (assay at)
Temperature optimum: 42 °C (assay at)
Cloning: expression of maltose-binding fusion proteins in Escherichia coli
Purification: recombinant soluble fusion proteins, more than 80% homogeneity
Names used: M41.001 (Merops-ID)

Bertani, D.; Oppenheim, A.B.; Narberhaus, F. An internal region of the RpoH heat shock transcription factor is critical for rapid degradation by the FtsH protease (2001), FEBS Lett., 493, 17-20.
Organisms: Escherichia coli
Natural substrates and products: protein + H2O -> peptides
Substrates and products: RpoH protein + H2O -> ? (enzyme recognizes the internal RpoH protein region, N- and C-terminus have no or only marginal effect on substrate binding)
Cofactors: ATP (dependent on)
Temperature optimum: 30 °C (assay at)
Names used: M41.001 (Merops-ID)

Herman, C.; Thevenet, D.; Bouloc, P.; Walker, G.C.; D'Ari, R. Degradation of carboxy-terminal-tagged cytoplasmic proteins by the Escherichia coli protease HflB (FtsH) (1998), Genes Dev., 12, 1348-1355.
Organisms: Escherichia coli
Protein: ftsH (P0AAI3) (K12 derivatives, strain JM105)
Natural substrates and products: protein + H2O -> peptides (tail specific pathway for removing abnormal cytoplasmic proteins via the enzyme, disposition by degradation of polypeptides synthesized from truncated mRNA molecules and are C-terminally tagged with an 11-amino-acid nonpolar destabilizing tail via a mechanism involving the 10Sa stable RNA)
Substrates and products: enzyme shows overlapping substrate specificity with the proteases C1pXP and C1pAP, the enzymes can compensate for each other in degrading the c1-SsrA tagged substrate protein; protein + H2O -> peptides; protein lambdaCII + H2O -> ? (regulatory protein); protein lambdaCIII + H2O -> ? (regulatory protein); protein sigma32 + H2O -> ? (heat shock factor); unstable derivatives of the N-terminal domain of the lambdacI repressor + H2O -> ? (3 derivatives with a nonpolar pentapeptide tail, i.e. cI104, cI105, cI108, and 1 with the SsrAtag, i.e. cI-SsrA)
Cofactors: ATP (dependent on)
Metals and ions: Zn2+ (zinc protease)
Localisation: membrane (integral, with the active site in the cytoplasm)
Variants: enzyme mutant still shows activity with substrates derivative of the N-terminal domain of the lambdacI repressor tagged with cI105 and SsrA
Cloning: expression of wild-type and mutant from plasmid
Names used: cell division protein ftsH; FtsH; FTSH_ECOLI; HflB; M41.001 (Merops-ID)

Leffers, G.G., Jr.; Gottesman, S. Lambda Xis degradation in vivo by Lon and FtsH (1998), J. Bacteriol., 180, 1573-1577.
Organisms: Escherichia coli
Natural substrates and products: lambda Xis + H2O -> ? (protein substrate is required for site-specific excision of phage lambda from the bacterial chromosome); protein + H2O -> peptides
Cofactors: ATP (dependent on)
Localisation: cytoplasmic membrane (integral, with the active site in the cytoplasm)
Variants: enzyme mutation stabilizes the cII and cIII proteins resulting in greater levels of the cI repressor and thus shifting the lytic-lysogeny decision in favor of the lysogeny, lon ftsH double mutant shows 6fold reduced activity with lambda Xis protein, which accumulates and interferes with the integration of lambda
Names used: FtsH; HflB; M41.001 (Merops-ID)

Shotland, Y.; Shifrin, A.; Ziv, T.; Teff, D.; Koby, S.; Kobiler, O.; Oppenheim, A.B. Proteolysis of bacteriophage lambda CII by Escherichia coli FtsH (HflB) (2000), J. Bacteriol., 182, 3111-3116.
Organisms: Escherichia coli
Natural substrates and products: phage lambda CII protein + H2O -> small peptides (enzyme participates in the phage lambda lysis-lysogeny decision by degrading the CII transcriptional activator and by its response to inhibition by the lambda CIII gene product); protein + H2O -> peptides (degradation of regulatory proteins to control gene activity and metabolism)
Substrates and products: beta-casein + H2O -> small peptides of 13-20 amino acid residues (product: product analysis); no activity with bovine serum albumin; phage lambda CII protein + H2O -> small peptides of 13-20 amino acid residues (recombinant protein substrate with -terminal or C-terminal His-tag, respectively, or no His-tag; product: product analysis); protein + H2O -> peptides (enzyme shows limited substrate specificity which is not primarily determined by the structure of the protein)
Cofactors: ATP (dependent on)
Metals and ions: Zn2+
Inhibitors (-): o-phenanthroline (metal chelator); phage lambda CIII protein (enzyme participates in the phage lambda lysis-lysogeny decision by degrading the CII transcriptional activator and by its response to inhibition by the lambda CIII gene product)
Temperature optimum: 42 °C (assay at)
Names used: FtsH; HflB; M41.001 (Merops-ID)

Tomoyasu, T.; Arsene, F.; Ogura, T.; Bukau, B. The C terminus of sigma(32) is not essential for degradation by FtsH (2001), J. Bacteriol., 183, 5911-5917.
Organisms: Escherichia coli
Natural substrates and products: protein + H2O -> peptides
Substrates and products: protein sigma32 + H2O -> ? (no activity with the isolated 21 amino acid peptide from the C-terminus, heat shock promotor-specific subunit of RNA polymerase, wild-type and C-terminally truncated, up to 21 amino acid residues, protein, the substrates C-terminus is not required for activity or recognition and binding)
Cofactors: ATP (dependent on)
pH optimum: 8 (assay at)
Temperature optimum: 42 °C (assay at)
Temperature range: 30-42 °C (poor activity at 30°C, best at 42°C)
Names used: M41.001 (Merops-ID)

Chiba, S.; Akiyama, Y.; Ito, K. Membrane protein degradation by FtsH can be initiated from either end (2002), J. Bacteriol., 184, 4775-4782.
Organisms: Escherichia coli
Reaction and mechanism: proteolytic degradation of proteins (mechanism)
Natural substrates and products: protein + H2O -> peptides
Substrates and products: chimeric protein PhoA-TM8-C30 + H2O -> ? (recombinant substrate protein consists of one transmembrane segment of protein SecY, i.e. TM8, plus the following 30 residues of a cytoplasmic part, and the C-terminal end of alkaline phosphatase PhoA); fusion protein SecY-(P5)-PhoA + H2O -> ? (recombinant substrate protein consists of one protein SecY without its C-terminus, and the alkaline phosphatase PhoA); protein + H2O -> peptides (substrate specificity, soluble and integral membrane proteins, initiation of degradation by recognition and binding of more than 20 amino acids of the C-terminal cytosolic tail of the substrate, subsequently the substrate can be dislocated into the cytosol or degraded simultaneously bidirectionally); protein SecY + H2O -> ?
Cofactors: ATP (dependent on)
Localisation: membrane (integral)
Names used: FtsH; M41.001 (Merops-ID)

Asahara, Y.; Atsuta, K.; Motohashi, K.; Taguchi, H.; Yohda, M.; Yoshida, M. FtsH recognizes proteins with unfolded structure and hydrolyzes the carboxyl side of hydrophobic residues (2000), J. Biochem., 127, 931-937.
Organisms: Thermus thermophilus, Thermus thermophilus HB8 / ATCC 27634 / DSM 579
Protein: ftsH (Q5SI82) [Thermus thermophilus, Thermus thermophilus HB8 / ATCC 27634 / DSM 579]
Reaction and mechanism: proteolytic degradation of proteins (soluble C-terminal domain harbors the ATPase and protease activity, the N-terminal domain permits the indispensible membrane integration of the enzyme, cleavage of small peptides from the C-terminal side of hydrophobic residues, overview) [Thermus thermophilus]
Natural substrates and products: protein + H2O -> peptides [Thermus thermophilus, Thermus thermophilus HB8 / ATCC 27634 / DSM 579]
Substrates and products: largely unfolded alpha-lactalbumin + H2O -> peptides (no activity with the native protein, cleavage of small peptides from the C-terminal side of hydrophobic residues, no large intermediates; product: between 10 and 30 kDa, no large intermediates) [Thermus thermophilus]; no activity with native proteins as isopropylmalate dehydrogenase, glucose-6-phosphate dehydrogenase from Bacillus stearothermophilus, and bovine pancreas RNaseA [Thermus thermophilus, Thermus thermophilus HB8 / ATCC 27634 / DSM 579]; protein + H2O -> peptides (cleavage of small peptides from the C-terminal side of hydrophobic residues, no large intermediates, overview; product: between 10 and 30 kDa, no large intermediates) [Thermus thermophilus, Thermus thermophilus HB8 / ATCC 27634 / DSM 579]; unfolded alpha-casein + H2O -> peptides (product: between 10 and 30 kDa, no large intermediates) [Thermus thermophilus, Thermus thermophilus HB8 / ATCC 27634 / DSM 579]; unfolded pepsin + H2O -> peptides (cleavage of small peptides from the C-terminal side of hydrophobic residues, no large intermediates; product: between 10 and 30 kDa, no large intermediates) [Thermus thermophilus, Thermus thermophilus HB8 / ATCC 27634 / DSM 579]
Cofactors: ATP (dependent on) [Thermus thermophilus]; CTP (can substitute for ATP by 74%) [Thermus thermophilus]; GTP (can substitute for ATP by 19%) [Thermus thermophilus]; no activity with TTP, UTP, AMP, and ADP [Thermus thermophilus]
Metals and ions: Zn2+ (dependent on) [Thermus thermophilus]
Activators (+): alpha-casein (temperature-independent, native protein is slightly, the unfolded protein stimulatory to a higher extent, maximal at 50fold excess) [Thermus thermophilus]; Pepsin (temperature-independent, native protein is slightly, the unfolded protein stimulatory to a higher extent, maximal at 50fold excess) [Thermus thermophilus]
Inhibitors (-): ADP (strong, complete inhibition at equimolar amounts to ATP) [Thermus thermophilus]; no inhibition by AMP [Thermus thermophilus]; o-phenanthroline (chelator for divalent metal ions) [Thermus thermophilus]
kcat: 0.65 s-1 for ATP (recombinant enzyme) [Thermus thermophilus]
Localisation: membrane (integral) [Thermus thermophilus]
Temperature optimum: 65 °C (ATPase activity, recombinant enzyme) [Thermus thermophilus]
Temperature range: 36-70 °C (5% of maximal activity at 36°C, 17% of maximal activity at 50°C, 63% of maximal activity at 60°C, and 67% of maximal activity at 70°C) [Thermus thermophilus]
Cloning: T.ftsH gene, DNA determination and analysis, expression as His-tagged protein in Escherichia coli [Thermus thermophilus]
Purification: recombinant His-tagged enzyme from Escherichia coli [Thermus thermophilus]
Names used: M41.001 (Merops-ID) [Thermus thermophilus]; T.ftsH [Thermus thermophilus]

Akiyama, Y.; Kihara, A.; Tokuda, H.; Ito, K. FtsH (HflB) is an ATP-dependent protease selectively acting on SecY and some other membrane proteins (1996), J. Biol. Chem., 271, 31196-31201.
Organisms: Escherichia coli
Natural substrates and products: protein + H2O -> peptides (involved in membrane protein assembly as well as degradation of unstable proteins)
Substrates and products: protein + H2O -> peptides; protein SecY + H2O -> ? (substrate protein is a subunit of protein translocase, failed to assemble with its partner SecE); subunit a of F0 + H2O -> ? (F0 part of the proton ATPase)
Cofactors: ATP (dependent on, 2 ATP binding consensus sequences, 1 is located at the C-terminus and is essential for proteolytic activity); CTP (ineffective substitute for ATP, low activity); UTP (ineffective substitute for ATP, low activity)
Metals and ions: Zn2+ (zinc metalloprotease, essential zinc binding sequence motif HEXXH at the cytoplasmic domain)
Localisation: membrane (integral)
Variants: E415K (site-directed mutagenesis, mutation of the zinc binding sequence motif, reduced proteolytic activity); K136N (site-directed mutagenesis, mutation is located in a second ATP binding site, activity is slightly reduced, can complement a deficient mutant strain); K198N (site-directed mutagenesis, mutation is located in the C-terminal ATP binding site, inactive, no complementation of a deficient mutant strain); S137N (site-directed mutagenesis, mutation is located in a second ATP binding site, activity is slightly reduced, can complement a deficient mutant strain); T199A (site-directed mutagenesis, mutation is located in the C-terminal ATP binding site, inactive, no complementation of a deficient mutant strain); T199N (site-directed mutagenesis, mutation is located in the C-terminal ATP binding site, highly reduced activity, weak complementation of a deficient mutant strain)
pH optimum: 7.5 (assay at)
Temperature optimum: 42 °C (assay at)
Cloning: expression of wild-type and mutants as His-Myc-tagged proteins
Purification: recombinant His-Myc-tagged wild-type and mutants
Names used: FtsH; HlB; M41.001 (Merops-ID)

Akiyama, Y.; Ito, K. Reconstitution of membrane proteolysis by FtsH (2003), J. Biol. Chem., 278, 18146-18153.
Organisms: Escherichia coli
Reaction and mechanism: proteolytic degradation of proteins (degradation of membrane proteins)
Natural substrates and products: protein + H2O -> peptides
Substrates and products: construction of an in vitro reaction system in which the enzyme is membrane embedded and not solubilized by detergent, two inverted membrane vesicles or proteoliposomes, one bearing the enzyme, the other bearing the substrate protein, are fused; protein + H2O -> peptides (degradation probably involves dislocation of the substrate membrane protein to the cytosol); YccA-(P3)-PhoA + H2O -> ? (recombinant fusion protein)
Cofactors: ATP (dependent on)
Localisation: membrane (integral)
Cloning: expression of His-Myc-tagged enzyme
Purification: recombinant Hi-Myc-tagged enzyme
Renaturation: construction of an in vitro reaction system in which the enzyme is membrane embedded and not solubilized by detergent, two inverted membrane vesicles or proteoliposomes, one bearing the enzyme, the other bearing the substrate protein, are fused, reconstituted enzyme is accessible to proteinase K because the ATPase and protease are exposed outside the vesicles
Names used: FtsH; M41.001 (Merops-ID)

Yamada-Inagawa, T.; Okuno, T.; Karata, K.; Yamanaka, K.; Ogura, T. Conserved pore residues in the AAA protease, FtsH, are important for proteolysis and its coupling to ATP hydrolysis (2003), J. Biol. Chem., 278, 50182-50187.
Organisms: Escherichia coli
Reaction and mechanism: proteolytic degradation of proteins (enzyme is a AAA protease, highly conserved residues Phe228 and Gly230 lie in the central pore region of the hexamer and are important in proteolysis and coupling to ATP)
Natural substrates and products: protein + H2O -> peptides
Substrates and products: protein sigma32 + H2O -> ? (regulatory protein)
Cofactors: ATP (dependent on); ATPgammaS (wild-type enzyme and mutants, dependent on protein substrate, low activity); no activity with ADP, wild-type enzyme and mutants
Activators (+): unfolded or uncomplexed protein substrates, protein sigma32 and casein, stimulate 1 to 2fold the wild-type enzyme and the mutants F228K, F228E, and F228A, but not G230A
Specific activity: 0.113 µmol/min/mg (purified recombinant mutant G230A); 0.122 µmol/min/mg (purified recombinant mutant F228K); 0.349 µmol/min/mg (purified recombinant mutant F228A); 0.735 µmol/min/mg (purified recombinant wild-type enzyme); 1.01 µmol/min/mg (purified recombinant mutant F228E)
Localisation: membrane (integral, active site facing the cytoplasm)
Variants: F228A (site-directed point mutation, proteolytically inactive with protein sigma32, but degrades casein, decreased ATPase activity); F228E (site-directed point mutation, proteolytically inactive mutant, increased ATPase activity); F228K (site-directed point mutation, proteolytically inactive mutant, highly decreased ATPase activity); G230A (site-directed point mutation, proteolytically inactive mutant, highly decreased ATPase activity)
Subunits: hexamer; highly conserved residues Phe228 and Gly230 lie in the central pore region of the hexamer
Temperature optimum: 42 °C (assay at)
Cloning: expression of wild-type and mutants
Purification: recombinant wild-type and mutants
Names used: FtsH; M41.001 (Merops-ID)

Shotland, Y.; Teff, D.; Koby, S.; Kobiler, O.; Oppenheim, A.B. Characterization of a conserved alpha-helical, coiled-coil motif at the C-terminal domain of the ATP-dependent FtsH (HflB) protease of Escherichia coli (2000), J. Mol. Biol., 299, 953-964.
Organisms: Escherichia coli
Natural substrates and products: protein + H2O -> peptides
Substrates and products: CII protein of phage lambda + H2O -> ?; sigma32 + H2O -> ?
Cofactors: ATP (dependent on)
Metals and ions: Zn2+ (metalloprotease)
Localisation: cytoplasmic membrane
Variants: L567R (site-directed mutagenesis, mutation in the C-terminal coiled-coil structure, mutant is defective in binding and degradation of sigma32 protein and phage lambda CII protein, no growth of phage lambda); L574A (site-directed mutagenesis, mutation in the C-terminal coiled-coil structure, mutant is defective in binding and degradation of sigma32 protein and phage lambda CII protein, no growth of phage lambda); L574R (site-directed mutagenesis, mutation in the C-terminal coiled-coil structure, mutant is defective in binding and degradation of sigma32 protein and phage lambda CII protein, no growth of phage lambda); L581R (site-directed mutagenesis, mutation in the C-terminal coiled-coil structure, mutant is defective in binding and degradation of sigma32 protein and phage lambda CII protein, no growth of phage lambda); several mutant strains harboring mutations in the C-terminal coiled-coil leucine-zipper structure, are defective in binding and degradation of sigma32 protein and the phage lambda CII proteins, the mutations do not interfere with the ATPase activity, the mutants are more sensitive against trypsin digestion than the wild-type and show reduced growth
Subunits: C-terminal region of the enzyme, residues 541-585, forms a coiled-coil, leucine-zipper structure, three of the leucine residues are essential
pH optimum: 7.4 (assay at)
Temperature optimum: 22 °C (assay at, ambient temperature)
Cloning: expression of GST-wild-type enzyme fusion protein, expression of coiled-coil structure mutant enzymes, expression of coiled-coil C-terminus, residues 541-585, as His-tagged peptide
Purification: coiled-coil C-terminus, residues 541-585, as His-tagged peptide
Names used: FtsH; HflB; M41.001 (Merops-ID)